Pathway figure: Targeting the embryonic gene Cripto-1 in cancer and beyond
Paper: Targeting the embryonic gene Cripto-1 in cancer and beyond. Caterina Bianco, et al. Expert Opin Ther Pat. ;20(12):1739-1749. PMC3059560, Figure 1
Possible Homo sapiens genes, matched automatically to the figure's text: C3, GPI, NODAL

Caption: Biogen-Idec has developed mouse monoclonal antibodies (mAbs) that bind to the NH2-terminal region, EGF-like domain or CFC motif of Cripto-1. The NH2 mAbs are binding antibodies, whereas the mAbs targeting the EGF-like or CFC domains are blocking antibodies. The binding B3.F6.1 antibody has been humanized and conjugated to the toxin DM4 for future use in cancer patients. The anti-CFC mAbs might potentially block interaction of Cripto-1 with GRP78. C3, C4 and C13 rat IgM monoclonal antibodies bind to the EGF-like domain of Cripto-1 and block tumor growth by induction of apoptosis and inhibition of Akt signaling pathway. The tetrametic tripeptide Cripto-1 Blocking peptide (CBP) blocks interaction of Cripto-1 with Alk4 and improves dopaminergic differentiation of ES cells in vitro and in vivo in a rat model of Parkinson’s disease.
